MNXR163667: 4-methylphenol dehydrogenase (hydroxylating)

Reaction: 4-hydroxybenzyl alcohol + 2 Oxidized azurin = 4-hydroxybenzaldehyde + 2 Reduced azurin
Not balanced or not checked.
Compounds:
- 4-hydroxybenzyl alcohol (MNXM107505; chebi:67410), C7H8O2, charge 0, SMILES OCC1=CC=C(O)C=C1
- Oxidized azurin (MNXM731168; keggC:C05357)
- 4-hydroxybenzaldehyde (MNXM577; chebi:17597), C7H6O2, charge 0, SMILES O=CC1=CC=C(O)C=C1
- Reduced azurin (MNXM734752; keggC:C05358)
EC numbers: 1.17.9.1 (4-methylphenol dehydrogenase (hydroxylating))

The same reaction in each source database:
- KEGG R12134: p-Hydroxybenzyl alcohol + 2 Oxidized azurin <=> 4-Hydroxybenzaldehyde + 2 Reduced azurin + 2 H+
